L-threonine biosynthesis in Sodalis glossinidius (strain morsitans)

Class: Amino-acid biosynthesis

Sub-pathway: L-threonine from L-aspartate
Step 4 of 5: Homoserine kinase, gene thrB (SG0405), UniProt Q2NVZ5, EC 2.7.1.39
  L-homoserine + ATP = O-phospho-L-homoserine + ADP + H(+) [RHEA:13985]
  Location: Cytoplasm
  Function: Catalyzes the ATP-dependent phosphorylation of L-homoserine to L-homoserine phosphate.
  Evidence for the pathway: by sequence model
